deoxynivalenol
Rattus norvegicus, Comparative Toxicogenomics Database, MeSH C007262

Deoxynivalenol results in increased expression of mRNA:
- Dnmt1, Dnmt3a, Galp, Galr2, Galr3, Igf1, Igfals, Il11, Il1a, Il1b, Il6, Npy (PMID 32738333)
- Casp3, Casp8, Casp9, Ghrh (PMID 34673182)
- Fas, Tnf (PMID 26115597)

Deoxynivalenol results in increased expression of protein:
- Dnmt1, Dnmt3a, Galp, Il11, Il1b, Il6 (PMID 32738333)
- Gpt, Tnf (PMID 26115597)
- Casp3 (PMID 34673182)

Deoxynivalenol results in increased activity of protein:
- Cat, Nos2 (PMID 34673182)

Deoxynivalenol results in decreased expression of mRNA:
- Gh1 (PMID 26141394)
- Il6 (PMID 34673182)

Deoxynivalenol affects the expression of mRNA:
- Ghr, Il11 (PMID 34673182)

Deoxynivalenol results in decreased secretion of protein:
- Gh1 (PMID 34673182)

Deoxynivalenol affects the localization of protein:
- Slc1a3 (PMID 21748807)

Interactions in context:
- benzyloxycarbonylvalyl-alanyl-aspartyl fluoromethyl ketone inhibits the reaction [deoxynivalenol results in increased expression of CASP3 mRNA] (PMID 34673182)
- benzyloxycarbonylvalyl-alanyl-aspartyl fluoromethyl ketone inhibits the reaction [deoxynivalenol results in increased expression of CASP3 protein] (PMID 34673182)
- benzyloxycarbonylvalyl-alanyl-aspartyl fluoromethyl ketone inhibits the reaction [deoxynivalenol results in increased expression of CASP8 mRNA] (PMID 34673182)
- benzyloxycarbonylvalyl-alanyl-aspartyl fluoromethyl ketone inhibits the reaction [deoxynivalenol results in increased expression of CASP9 mRNA] (PMID 34673182)
- Bentonite inhibits the reaction [deoxynivalenol results in increased expression of FAS protein] (PMID 26115597)
- Charcoal inhibits the reaction [deoxynivalenol results in increased expression of FAS protein] (PMID 26115597)
- GALP protein promotes the reaction [deoxynivalenol results in increased expression of IL11 protein] (PMID 32738333)
- GALP protein promotes the reaction [deoxynivalenol results in increased expression of IL1B protein] (PMID 32738333)
- GALP protein promotes the reaction [deoxynivalenol results in increased expression of IL6 protein] (PMID 32738333)
- 2-(2-amino-3-methoxyphenyl)-4H-1-benzopyran-4-one inhibits the reaction [deoxynivalenol results in decreased expression of GH1 mRNA] (PMID 26141394)
- 2-(2-amino-3-methoxyphenyl)-4H-1-benzopyran-4-one inhibits the reaction [deoxynivalenol results in decreased expression of GH1 protein] (PMID 26141394)
- benzyloxycarbonylvalyl-alanyl-aspartyl fluoromethyl ketone inhibits the reaction [deoxynivalenol results in decreased expression of GH1 mRNA] (PMID 34673182)
- deoxynivalenol results in decreased expression of and results in decreased secretion of GH1 protein (PMID 26141394)
- farnesylthiosalicylic acid inhibits the reaction [deoxynivalenol results in decreased expression of GH1 mRNA] (PMID 26141394)
- farnesylthiosalicylic acid inhibits the reaction [deoxynivalenol results in decreased expression of GH1 protein] (PMID 26141394)
- pyrazolanthrone inhibits the reaction [deoxynivalenol results in decreased expression of GH1 mRNA] (PMID 26141394)
- pyrazolanthrone inhibits the reaction [deoxynivalenol results in decreased expression of GH1 protein] (PMID 26141394)
- SB 203580 inhibits the reaction [deoxynivalenol results in decreased expression of GH1 mRNA] (PMID 26141394)
- SB 203580 inhibits the reaction [deoxynivalenol results in decreased expression of GH1 protein] (PMID 26141394)
- Bentonite inhibits the reaction [deoxynivalenol results in increased expression of GPT protein] (PMID 26115597)
- Charcoal inhibits the reaction [deoxynivalenol results in increased expression of GPT protein] (PMID 26115597)
- deoxynivalenol inhibits the reaction [Lipopolysaccharides results in increased expression of NOS2 protein] (PMID 21748807)
- Bentonite inhibits the reaction [deoxynivalenol results in increased expression of TNF mRNA] (PMID 26115597)
- Bentonite inhibits the reaction [deoxynivalenol results in increased expression of TNF protein] (PMID 26115597)
- Charcoal inhibits the reaction [deoxynivalenol results in increased expression of TNF mRNA] (PMID 26115597)
- Charcoal inhibits the reaction [deoxynivalenol results in increased expression of TNF protein] (PMID 26115597)
- deoxynivalenol inhibits the reaction [Lipopolysaccharides results in increased secretion of TNF protein] (PMID 21748807)

Effects on cell and tissue processes:
- benzyloxycarbonylvalyl-alanyl-aspartyl fluoromethyl ketone inhibits the reaction [deoxynivalenol results in increased apoptotic process], in Pituitary Gland, Cell Line, Tumor (PMID 34673182)
- deoxynivalenol results in increased apoptotic process, in Pituitary Gland, Cell Line, Tumor (PMID 34673182)
- deoxynivalenol results in decreased cell growth, in Liver, Cell Line, Tumor (PMID 30716354)
- deoxynivalenol affects cellular metabolic process, in Chondrocytes, Cell Line (PMID 30251759)
- [deoxynivalenol co-treated with T-2 Toxin] affects cellular metabolic process, in Chondrocytes, Cell Line (PMID 30251759)
- deoxynivalenol results in decreased cellular metabolic process, in Pituitary Gland, Cell Line, Tumor (PMID 34673182)
- deoxynivalenol results in decreased cellular metabolic process, in Microglia, Cells, Cultured (PMID 21748807)
- Bentonite inhibits the reaction [deoxynivalenol results in increased cellular response to DNA damage stimulus], in Liver (PMID 26115597)
- Charcoal inhibits the reaction [deoxynivalenol results in increased cellular response to DNA damage stimulus], in Liver (PMID 26115597)
- deoxynivalenol results in increased cellular response to DNA damage stimulus, in Liver (PMID 26115597)
- Ascorbic Acid inhibits the reaction [deoxynivalenol results in increased cellular response to mycotoxin], in Heart, Muscle Cells, Cells, Cultured, Mitochondria (PMID 23719927)
- CAT protein inhibits the reaction [deoxynivalenol results in increased cellular response to mycotoxin], in Heart, Muscle Cells, Cells, Cultured, Mitochondria (PMID 23719927)
- deoxynivalenol results in increased cellular response to mycotoxin, in Heart, Muscle Cells, Cells, Cultured, Mitochondria (PMID 23719927)
- Bentonite inhibits the reaction [deoxynivalenol results in decreased glutathione biosynthetic process], in Liver (PMID 26115597)
- Charcoal inhibits the reaction [deoxynivalenol results in decreased glutathione biosynthetic process], in Liver (PMID 26115597)
- deoxynivalenol results in decreased glutathione biosynthetic process, in Liver (PMID 26115597)
- deoxynivalenol results in decreased glutathione peroxidase activity, in Pituitary Gland, Cell Line, Tumor (PMID 34673182)
- deoxynivalenol affects L-glutamate import, in Astrocytes, Cells, Cultured (PMID 21748807)
- [deoxynivalenol affects L-glutamate import] which results in decreased import of Glutamic Acid, in Astrocytes, Cells, Cultured (PMID 21748807)
- Bentonite inhibits the reaction [deoxynivalenol results in increased lipid catabolic process], in Liver (PMID 26115597)
- Charcoal inhibits the reaction [deoxynivalenol results in increased lipid catabolic process], in Liver (PMID 26115597)
- deoxynivalenol affects lipid catabolic process, in Pituitary Gland, Cell Line, Tumor (PMID 34673182)
- [deoxynivalenol affects lipid catabolic process] which results in increased abundance of Malondialdehyde, in Pituitary Gland, Cell Line, Tumor (PMID 34673182)
- deoxynivalenol results in increased lipid catabolic process, in Liver (PMID 26115597)
- benzyloxycarbonylvalyl-alanyl-aspartyl fluoromethyl ketone inhibits the reaction [deoxynivalenol results in decreased mitochondrion organization], in Pituitary Gland, Cell Line, Tumor, Mitochondria (PMID 34673182)
- deoxynivalenol affects mitochondrion organization, in Pituitary Gland, Cell Line, Tumor, Mitochondria (PMID 34673182)
- deoxynivalenol inhibits the reaction [GALP protein results in increased negative regulation of apoptotic process], in Pituitary Gland, Cell Line, Tumor (PMID 32738333)
- deoxynivalenol promotes the reaction [GALP protein results in increased negative regulation of cell population proliferation], in Pituitary Gland, Cell Line, Tumor (PMID 32738333)
- deoxynivalenol results in increased negative regulation of cell population proliferation, in Pituitary Gland, Cell Line, Tumor (PMID 32738333)
- deoxynivalenol affects nitric oxide metabolic process, in Pituitary Gland, Cell Line, Tumor (PMID 34673182)
- [deoxynivalenol affects nitric oxide metabolic process] which results in increased abundance of Nitric Oxide, in Pituitary Gland, Cell Line, Tumor (PMID 34673182)
- deoxynivalenol inhibits the reaction [[Lipopolysaccharides results in increased nitrite transport] which results in increased secretion of Nitrites], in Neuroglia, Cells, Cultured (PMID 21748807)
- deoxynivalenol results in increased positive regulation of apoptotic process, in Pituitary Gland, Cell Line, Tumor (PMID 32738333)
- GALP protein affects the reaction [deoxynivalenol results in increased positive regulation of apoptotic process], in Pituitary Gland, Cell Line, Tumor (PMID 32738333)
- Acetylcysteine inhibits the reaction [deoxynivalenol affects regulation of mitochondrial membrane potential], in Pituitary Gland, Cell Line, Tumor, Mitochondria (PMID 34673182)
- deoxynivalenol affects regulation of mitochondrial membrane potential, in Pituitary Gland, Cell Line, Tumor, Mitochondria (PMID 34673182)
- deoxynivalenol results in increased superoxide dismutase activity, in Pituitary Gland, Cell Line, Tumor (PMID 34673182)
